# M242
Type: peptide

Targets:
1. GAL1 receptor [GALR1] (agonist; pKi 9.6; human; PMID 11600206)
2. GAL2 receptor [GALR2] (agonist; pKi 8.2; human; PMID 11600206)